Organism: Arabidopsis thaliana
Source: PlantGSEA

Genes (22):
- CKX1 (cytokinin oxidase/dehydrogenase 1)
- CKX2 (cytokinin oxidase 2)
- CKX3 (cytokinin oxidase 3)
- CKX4 (cytokinin oxidase 4)
- CKX5 (cytokinin oxidase 5)
- CKX7 (cytokinin oxidase 7)
- CYP735A1 (cytochrome P450, family 735, subfamily A, polypeptide 1)
- CYP735A2 (cytochrome P450, family 735, subfamily A, polypeptide 2)
- DOGT1 (don-glucosyltransferase 1)
- IPT1 (isopentenyltransferase 1)
- IPT2 (tRNAisopentenyltransferase 2)
- IPT3 (isopentenyltransferase 3)
- IPT4 (isopentenyltransferase 4)
- IPT5 (isopentenyltransferase 5)
- IPT6 (isopentenyltransferase 6)
- IPT7 (isopentenyltransferase 7)
- IPT8 (ATP/ADP isopentenyltransferase)
- IPT9 (isopentenyltransferase 9)
- UGT73C1 (UDP-glucosyl transferase 73C1)
- UGT76C1 (UDP-glucosyl transferase 76C1)
- UGT76C2 (UDP-glucosyl transferase 76C2)
- UGT85A1 (UDP-Glycosyltransferase superfamily protein)

Set: KEGG_ZEATIN_BIOSYNTHESIS
Zeatin biosynthesis
Collection: other
